# kinesin family member 19
KEGG ortholog K26157
Symbol: KIF19

## Pathways
- Motor proteins (map04814)

## Functional classification
- KEGG Orthology (KO) > Brite Hierarchies > Protein families: signaling and cellular processes > Cytoskeleton proteins
- Cytoskeleton proteins > Eukaryotic cytoskeleton proteins > Microtubules > Tubulin-binding proteins > Kinesins

## Genes in model organisms
- Homo sapiens (human): KIF19
- Mus musculus (house mouse): Kif19b, Kif19a
- Drosophila melanogaster (fruit fly): Kif19A
- Caenorhabditis elegans (nematode): klp-13
- Arabidopsis thaliana (thale cress): AT1G18550, AT3G49650
- Rattus norvegicus (rat): Kif19, Kif19b
- Danio rerio (zebrafish): kif19, si:dkey-26i13.8
- Oryza sativa japonica (Japanese rice): 4324211, KIN8B

## Cross-references
- GO: 0003777

## References
- Niwa S et al. KIF19A is a microtubule-depolymerizing kinesin for ciliary length control. Dev Cell 23:1167-75 (2012) PMID:23168168
